akap12b (ZFIN:ZDB-GENE-030131-9753)
Organism: Danio rerio
Type: Gene Ontology causal activity model

Annotated activities:
- akap12b acts causally upstream of or within slow muscle cell migration [mutant phenotype: PMID 25534553]
- akap12b acts causally upstream of or within animal organ morphogenesis [mutant phenotype: PMID 17575056]
- akap12b acts causally upstream of or within muscle cell development [mutant phenotype: PMID 25534553]
- akap12b acts causally upstream of or within negative regulation of Rho protein signal transduction [mutant phenotype: PMID 17575056]
- akap12b acts causally upstream of or within cell morphogenesis [direct assay: PMID 17575056]
- akap12b acts causally upstream of or within bleb assembly [mutant phenotype: PMID 17575056]
- akap12b acts causally upstream of or within convergent extension involved in axis elongation [mutant phenotype: PMID 17575056]
Other statements:
- akap12b (located in cytoplasm) [direct assay: PMID 18725198]
- akap12b (located in perinuclear region of cytoplasm) [direct assay: PMID 17575056]